Organism: Campylobacter fetus subsp. fetus (strain 82-40)

Sub-pathway: biotin from 7,8-diaminononanoate
Step 2 of 2: Biotin synthase, gene bioB (CFF8240_0176), UniProt A0RME8, EC 2.8.1.6
  (4R,5S)-dethiobiotin + (sulfur carrier)-SH + 2 reduced [2Fe-2S]-[ferredoxin] + 2 S-adenosyl-L-methionine = (sulfur carrier)-H + biotin + 2 5'-deoxyadenosine + 2 L-methionine + 2 oxidized [2Fe-2S]-[ferredoxin] [RHEA:22060]
  Cofactors: [4Fe-4S] cluster, [2Fe-2S] cluster
  Function: Catalyzes the conversion of dethiobiotin (DTB) to biotin by the insertion of a sulfur atom into dethiobiotin via a radical-based mechanism.
  Evidence for the pathway: by sequence model

Pathway: biotin biosynthesis (cofactor biosynthesis) in Campylobacter fetus subsp. fetus (strain 82-40).
